Curated chemical-gene interactions, Comparative Toxicogenomics Database
Organism: Homo sapiens

Effects on cell and tissue processes:
- the compound inhibits the reaction [Nicotine results in increased cell population proliferation], in HT29 Cells (PMID 17498763)

Compound: 3-iodotyrosine (MeSH C523964)
